EC 6.3.3.4: (carboxyethyl)arginine beta-lactam-synthase (BRENDA)
Reaction: ATP + L-N2-(2-carboxyethyl)arginine = AMP + diphosphate + deoxyamidinoproclavaminate
Class: Ligases > Forming carbon-nitrogen bonds > Cyclo-ligases
Synonyms: beta-lactam-forming enzyme, beta-lactam-synthetase, betaLS, bls2, synthetase, beta-lactam
KEGG pathways: Biosynthesis of secondary metabolites
MetaCyc pathways: clavulanate biosynthesis

Bachmann, B.O.; Li, R.; Townsend, C.A. beta-Lactam synthetase: a new biosynthetic enzyme (1998), Proc. Natl. Acad. Sci. USA, 95, 9082-9086.
Organisms: Streptomyces clavuligerus
Protein: bls (P0DJQ7)
Natural substrates and products: N2-(carboxyethyl)-L-arginine + ATP -> AMP + diphosphate + deoxyamidinoproclavaminate
Cofactors: ATP
Metals and ions: Mg2+ (requirement)
Variants: disruption mutant, complete loss of clavulanic acid production, accumulation of N2-(carboxyethyl)-L-arginine, but no effect on synthesis of penicillin or cephamycin
Cloning: homologous to Class B asparagine synthases

Bachmann, B.O.; Townsend, C.A. Kinetic mechanism of the beta-Lactam synthetase of Streptomyces clavuligerus (2000), Biochemistry, 39, 11187-11193.
Organisms: Streptomyces clavuligerus
Protein: bls (P0DJQ7)
Reaction and mechanism: ATP + L-N2-(2-carboxyethyl)arginine = AMP + diphosphate + deoxyamidinoproclavaminate (it has been proposed that L-N2-(2-carboxyethyl)arginine is first converted into an acyl-AMP by reaction with ATP and loss of diphosphate, and that the beta-lactam ring is then formed by the intramolecular attack of the beta-nitrogen on the activated carboxy group, in a sequential ordered bi-ter kinetic mechanism)
Natural substrates and products: N2-(carboxyethyl)-L-arginine + ATP -> AMP + diphosphate + deoxyamidinoproclavaminate (early step in clavulanic acid biosynthesis)
Substrates and products: N2-(carboxyethyl)-L-arginine + ATP -> AMP + diphosphate + deoxyamidinoproclavaminate (mechanism)
Inhibitors (-): deoxyamidinoproclavaminate (product inhibition); diphosphate (product inhibition); N2-(carboxymethyl)-L-arginine (competitive to N2-(carboxyethyl)-L-arginine)
KM: 0.153 mM for ATP (pH 7.5); 0.22 mM for N2-(carboxyethyl)-L-arginine (pH 7.5)
Storage: -20°C, 50 mM Tris-HCl, 10% glycerol, 2 mM dithiothreitol, 0.01 mM EDTA, pH 7.5, stable
Purification: recombinant protein expressed in E. coli

Miller, M.T.; Bachmann, B.O.; Townsend, C.A.; Rosenzweig, A.C. Structure of beta-lactam synthetase reveals how to synthesize antibiotics instead of asparagine (2001), Nat. Struct. Biol., 8, 684-689.
Organisms: Streptomyces clavuligerus
Protein: bls (P0DJQ7)
Metals and ions: Mg2+ single Mg2+ ion in the active site

McNaughton, H.J.; Thirkettle, J.E.; Zhang, Z.; Schofield, C.J.; Jensen, S.E.; Barton, B.; Greaves, P. beta-Lactam synthetase: implications for beta-lactamase evolution (1998), Chem. Commun. (Camb.), 1998, 2325-2326.
Organisms: Streptomyces clavuligerus
Protein: bls (P0DJQ7)
Cofactors: ATP
Metals and ions: Mg2+
Subunits: x * 56000, SDS-PAGE
Molecular weight: 56000 Da (x * 56000, SDS-PAGE)

Townsend, C.A. New reactions in clavulanic acid biosynthesis (2002), Curr. Opin. Chem. Biol., 6, 583-589.
Organisms: Streptomyces clavuligerus
Protein: bls (P0DJQ7)
Reaction and mechanism: ATP + L-N2-(2-carboxyethyl)arginine = AMP + diphosphate + deoxyamidinoproclavaminate (overview)
Natural substrates and products: N2-(carboxyethyl)-L-arginine + ATP -> AMP + diphosphate + deoxyamidinoproclavaminate (overview on biological role)
Cofactors: ATP (ATP-binding site)
Subunits: x * 54500, deduced from gene sequence
Molecular weight: 54500 Da (x * 54500, deduced from gene sequence)

Labonte, J.W.; Kudo, F.; Freeman, M.F.; Raber, M.L.; Townsend, C.A. Engineering the synthetic potential of beta-lactam synthetase and the importance of catalytic loop dynamics (2012), MedChemComm, 3, 960-966.
Organisms: Streptomyces clavuligerus
Protein: bls (P0DJQ7)
Natural substrates and products: ATP + L-N2-(2-carboxyethyl)arginine -> AMP + diphosphate + deoxyamidinoproclavaminate
Substrates and products: ATP + (2'R)-methyl-L-N2-(2-carboxyethyl)arginine -> ?; ATP + (2'S)-ethyl-L-N2-(2-carboxyethyl)arginine -> ?; ATP + (2'S)-methyl-L-N2-(2-carboxyethyl)arginine -> ?; no activity with (2'R)-ethyl-L-N2-(2-carboxyethyl)arginine
Cofactors: ATP
KM: 0.037 mM for L-N2-(2-carboxyethyl)arginine (wild type enzyme, pH and temperature not specified in the publication); 0.04 mM for (2'R)-methyl-L-N2-(2-carboxyethyl)arginine (wild type enzyme, pH and temperature not specified in the publication); 0.04 mM for (2'S)-ethyl-L-N2-(2-carboxyethyl)arginine (mutant enzyme V446A, pH and temperature not specified in the publication); 0.06 mM for (2'S)-methyl-L-N2-(2-carboxyethyl)arginine (wild type enzyme, pH and temperature not specified in the publication); 0.06 mM for (2'S)-ethyl-L-N2-(2-carboxyethyl)arginine (wild type enzyme, pH and temperature not specified in the publication); 0.08 mM for (2'S)-methyl-L-N2-(2-carboxyethyl)arginine (mutant enzyme H447A, pH and temperature not specified in the publication); 0.33 mM for (2'R)-methyl-L-N2-(2-carboxyethyl)arginine (mutant enzyme V446A, pH and temperature not specified in the publication); 0.36 mM for L-N2-(2-carboxyethyl)arginine (mutant enzyme V446A, pH and temperature not specified in the publication); 0.46 mM for (2'S)-methyl-L-N2-(2-carboxyethyl)arginine (mutant enzyme V446A, pH and temperature not specified in the publication); 0.6-1 mM for L-N2-(2-carboxyethyl)arginine (mutant enzyme V446G, pH and temperature not specified in the publication); 0.9 mM for L-N2-(2-carboxyethyl)arginine (mutant enzyme H447A, pH and temperature not specified in the publication); 1.2 mM for (2'S)-methyl-L-N2-(2-carboxyethyl)arginine (mutant enzyme V446G, pH and temperature not specified in the publication); 1.9 mM for (2'R)-methyl-L-N2-(2-carboxyethyl)arginine (mutant enzyme V446G, pH and temperature not specified in the publication)
kcat: 0.0023 s-1 for (2'S)-ethyl-L-N2-(2-carboxyethyl)arginine (wild type enzyme, pH and temperature not specified in the publication); 0.004 s-1 for (2'S)-ethyl-L-N2-(2-carboxyethyl)arginine (mutant enzyme V446A, pH and temperature not specified in the publication); 0.013 s-1 for (2'S)-methyl-L-N2-(2-carboxyethyl)arginine (mutant enzyme H447A, pH and temperature not specified in the publication); 0.014 s-1 for (2'R)-methyl-L-N2-(2-carboxyethyl)arginine (mutant enzyme V446A, pH and temperature not specified in the publication); 0.016 s-1 for L-N2-(2-carboxyethyl)arginine (mutant enzyme H447A, pH and temperature not specified in the publication); 0.023 s-1 for (2'S)-methyl-L-N2-(2-carboxyethyl)arginine (wild type enzyme, pH and temperature not specified in the publication); 0.032 s-1 for (2'R)-methyl-L-N2-(2-carboxyethyl)arginine (wild type enzyme, pH and temperature not specified in the publication); 0.07 s-1 for (2'R)-methyl-L-N2-(2-carboxyethyl)arginine (mutant enzyme V446G, pH and temperature not specified in the publication); 0.13 s-1 for L-N2-(2-carboxyethyl)arginine (mutant enzyme V446G, pH and temperature not specified in the publication); 0.13 s-1 for (2'S)-methyl-L-N2-(2-carboxyethyl)arginine (mutant enzyme V446G, pH and temperature not specified in the publication); 0.28 s-1 for L-N2-(2-carboxyethyl)arginine (mutant enzyme V446A, pH and temperature not specified in the publication); 0.34 s-1 for (2'S)-methyl-L-N2-(2-carboxyethyl)arginine (mutant enzyme V446A, pH and temperature not specified in the publication); 0.87 s-1 for L-N2-(2-carboxyethyl)arginine (wild type enzyme, pH and temperature not specified in the publication)
Variants: H447A (the mutant shows severely reduced turnover number compared to the wild type enzyme); V446A (the mutant shows reduced turnover number compared to the wild type enzyme); V446G (the mutant shows strongly reduced turnover number compared to the wild type enzyme)
Names used: beta-lactam-synthetase; betaLS

Shrestha, B.; Dhakal, D.; Darsandhari, S.; Pandey, R.; Pokhrel, A.; Jnawali, H.; Sohng, J. Heterologous production of clavulanic acid intermediates in Streptomyces venezuelae (2017), Biotechnol. Bioprocess Eng., 22, 359-365 .
Organisms: Streptomyces clavuligerus, Streptomyces clavuligerus DSM 738
Protein: bls2 (B5GLC7) [Streptomyces clavuligerus, Streptomyces clavuligerus DSM 738]
Natural substrates and products: ATP + L-N2-(2-carboxyethyl)arginine -> AMP + diphosphate + deoxyamidinoproclavaminate (the enzyme is involved in clavulanic acid biosynthesis) [Streptomyces clavuligerus, Streptomyces clavuligerus DSM 738]
Function: metabolism (the enzyme is involved in clavulanic acid biosynthesis) [Streptomyces clavuligerus]
Cloning: Streptomyces venezuelae YJ028 is utilized as the heterologous host for the expression of four structural clavulanic acid biosynthesis genes, which encode carboxyethylarginine synthase (ceas2), beta-lactam synthetase (bls2), clavaminate synthase (cas2), and proclavaminate amidinohydrolase (pah2). The genes are cloned into pIBR25 expression vector containing ermE promoter to generate pBS4. The cas2 gene is also cloned into pSET152 to generate pCas2. It is then integrated into the genome of Streptomyces venezuelae YJ028 [Streptomyces clavuligerus]
Application: synthesis (clavulanic acid intermediates: deoxygaunidinoproclavaminic acid, guanidinoproclavaminic acid, and dihydroclavaminic acid are heterologously produced in Streptomyces venezuelae recombinant using four sets of early genes from the clavulanic acid biosynthetic pathway) [Streptomyces clavuligerus]
Names used: bls2 [Streptomyces clavuligerus]